Pathway figure: Molecular mechanism of the shade-induced elongation growth in Arabidopsis thaliana
Paper: Progress of Research on the Regulatory Pathway of the Plant Shade-Avoidance Syndrome. Xiaoyan Wang, et al. Front Plant Sci. 2020;11:439. PMC7174782, F2
Possible Homo sapiens genes, matched automatically to the figure's text: CRY2, CRY1

Caption: Molecular mechanism of the shade-induced elongation growth in Arabidopsis thaliana. Low R:FR enhances the functions of PIF4/5/7 by inhibiting the activity of phyB under shaded conditions. During the early shade response, low R:FR signal activates PIF4/5/7, thus promoting auxin biosynthesis in the cotyledon, which is then transported out to the hypocotyl where it induces cell elongation. Under prolonged shade conditions, PIF4/5/7 modulate IAA signaling pathway to increase auxin sensitivity. The binding of DELLA and PIF proteins simultaneously results in PIF inactivation. ATHB2, ATHB4, REV, HFR1, and PARs are positively regulated by PIFs. HFR1 and PARs bind to PIFs to form non-functional complexes to inhibit the SAS by means of a negative feedback loop. PIFs inhibit the expression of miR156 to mediate shade-avoidance response (SAS). UVR8 and central clock components PRR proteins negatively regulate SAS through triggering PIF degradation and repressing transcriptional activity of PIF proteins, respectively. Under a shade condition, stable and accumulated TCP17 protein positively regulate SAS via activating PIF4 and PIF5. Low blue light levels depressed CRY1 activity and also increase the abundance of PIF4 and PIF5 to trigger hypocotyl elongation with no alteration in detectable auxin amounts or sensitivity. Arrows indicate positive regulation; blunt arrows indicate negative regulation. Pfr, Far-Red light absorbing, biologically active form of phytochrome. Pfr to Pr conversion is optimized by far-red light wavelengths (725–735 nm). Pr, Red-light absorbing, biologically inactive form of phytochrome. Pr to Pfr conversion is optimized by red wavelengths (660–670 nm).
